Relations of Homo sapiens MIR489 in Comparative Toxicogenomics Database, through Pathway Commons

MIR489 is affected by Arsenic [PMID 21291286]; Radon [PMID 23294299]; doxorubicin [PMID 26842497].